MirhakkakSchaeuble2021 - a Candida albicans genome-scale metabolic model reconstruction (BioModels MODEL2110210002): Reactions with no subsystem (part 11 of 17)
Organism: Candida albicans
3082 reactions and 770 genes.

- H2O + (S)(+)-Allantoin <-> allantoate in the cytosol. r798iLC915R02425, encoded by DAL1 [CAALFM_C300180CA].
- H2O + allantoin <-> allantoate in the cytosol. r0190YCM606R02424, encoded by DAL1 [CAALFM_C300180CA].
- H2O + 5-hydroxyisourate <-> CO2 + (S)(+)-Allantoin in the cytosol. rxn04133, no gene assigned.
- H2O + oxygen + urate -> H2O2 + 5-hydroxyisourate in the cytosol. r1073AORYZAER02106, encoded by CAALFM_C200180CA.
- H2O + 5-hydroxyisourate <-> 5-Hydroxy-2-oxo-4-ureido-2,5-dihydro-1H-imidazole-5-carboxylate in the cytosol. r796iLC915R06601, encoded by CAALFM_C208460CA.
- H2O + 5-hydroxyisourate <-> CO2 + (R)-(-)-allantoin in the cytosol. rxn04132, no gene assigned.
- H2O + 5-hydroxyisourate -> CO2 + allantoin in the cytosol. R514ANIGER, encoded by CAALFM_C208460CA.
- ergosterol + palmitoleoyl-CoA <-> CoA + ergosteryl palmitoleate in the cytosol. ry881YCM606, encoded by ARE2 [CAALFM_C206940CA].
- H2O + ergosteryl palmitoleate -> ergosterol + palmitoleate in the cytosol. ry1114YCM606, encoded by TGL99 [CAALFM_C113510CA] or CAALFM_C200740CA or CAALFM_C300400CA.
- oleoyl-CoA + ergosterol <-> CoA + ergosteryl oleate in the cytosol. ry880YCM606, encoded by ARE2 [CAALFM_C206940CA].
- H2O + ergosteryl oleate -> (9Z)-Octadecenoic acid + ergosterol in the cytosol. ry1115YCM606, encoded by TGL99 [CAALFM_C113510CA] or CAALFM_C200740CA or CAALFM_C300400CA.
- ATP + CoA + palmitoleate <-> diphosphate + AMP + palmitoleoyl-CoA in the cytosol. ry59YCM606, encoded by FAA2-1 [CAALFM_C206070WA] or FAA21 [CAALFM_C302810CA] or FAA2 [CAALFM_C305980CA] or FAA2-3 [CAALFM_C704180WA] or FAA4 [CAALFM_CR10160WA].
- episterol + palmitoleoyl-CoA <-> CoA + episteryl palmitoleate in the cytosol. ry875YCM606, encoded by ARE2 [CAALFM_C206940CA].
- H2O + episteryl palmitoleate -> palmitoleate + episterol in the cytosol. ry1116YCM606, encoded by TGL99 [CAALFM_C113510CA] or CAALFM_C200740CA or CAALFM_C300400CA.
- oleoyl-CoA + episterol <-> CoA + episteryl oleate in the cytosol. ry874YCM606, encoded by ARE2 [CAALFM_C206940CA].
- H2O + episteryl oleate -> (9Z)-Octadecenoic acid + episterol in the cytosol. ry1117YCM606, encoded by TGL99 [CAALFM_C113510CA] or CAALFM_C200740CA or CAALFM_C300400CA.
- zymosterol + palmitoleoyl-CoA <-> CoA + zymosteryl palmitoleate in the cytosol. ry883YCM606, encoded by ARE2 [CAALFM_C206940CA].
- H2O + zymosteryl palmitoleate -> zymosterol + palmitoleate in the cytosol. ry1122YCM606, encoded by TGL99 [CAALFM_C113510CA] or CAALFM_C200740CA or CAALFM_C300400CA.
- oxygen + S-adenosyl-L-methionine + zymosterol -> ergosta-5,7,22,24(28)-tetraen-3beta-ol + 2 H2O + S-adenosyl-L-homocysteine in the cytosol. r_1682_yeast, no gene assigned.
- H2O + palmitoleoyl-CoA -> CoA + palmitoleate in the cytosol. ry96YCM606, no gene assigned.
- fecosterol + palmitoleoyl-CoA <-> CoA + fecosteryl palmitoleate in the cytosol. ry877YCM606, encoded by ARE2 [CAALFM_C206940CA].
- H2O + fecosteryl palmitoleate -> fecosterol + palmitoleate in the cytosol. ry1118YCM606, encoded by TGL99 [CAALFM_C113510CA] or CAALFM_C200740CA or CAALFM_C300400CA.
- oleoyl-CoA + fecosterol <-> CoA + fecosteryl oleate in the cytosol. ry876YCM606, encoded by ARE2 [CAALFM_C206940CA].
- H2O + fecosteryl oleate -> (9Z)-Octadecenoic acid + fecosterol in the cytosol. ry1119YCM606, encoded by TGL99 [CAALFM_C113510CA] or CAALFM_C200740CA or CAALFM_C300400CA.
- fecosterol -> episterol in the cytosol. r0243YCM606R07497, no gene assigned.
- L-serine + palmitoyl-CoA -> CoA + CO2 + 3-dehydrosphinganine in the cytosol. r0993YCM606R01281, encoded by LCB2 [CAALFM_C113900CA] and CAALFM_CR08640CA.
- NADPH + 3-dehydrosphinganine -> NADP(+) + sphinganine in the cytosol. r0041YCM606R02978, encoded by KSR1 [CAALFM_CR07380CA].
- ATP + sphinganine -> ADP + sphinganine 1-phosphate in the cytosol. r1007YCM606R02976, encoded by LCB4 [CAALFM_C112080WA].
- sphinganine 1-phosphate -> Ethanolamine phosphate + hexadecanal in the cytosol. r1003YCM606R02464, encoded by CAALFM_C303680WA.
- H2O + Ethanolamine phosphate -> phosphate + acetaldehyde + NH3 in the cytosol. r954iLC915R00748, no gene assigned.
- sphingosine-1-phosphate <-> Ethanolamine phosphate + Hexadecenal in the cytosol. r1333iLC915R06516, encoded by CAALFM_C303680WA.
- H2O + sphinganine 1-phosphate -> phosphate + sphinganine in the cytosol. r1005YCM606R06520, encoded by DPP1 [CAALFM_C111470CA] or DPP2 [CAALFM_C111640CA] or SMP2 [CAALFM_C201550WA] or DPP3 [CAALFM_C702500CA] or CAALFM_C101400CA or ISN1 [CAALFM_C101650WA] or SAC1 [CAALFM_C109990WA] or CAALFM_C303860WA or CAALFM_C400880WA or CAALFM_C504360CA or CAALFM_C603040CA.
- sphinganine + hexacosanoyl-CoA -> CoA + ceramide-1 (C26) in the cytosol. r0264YCM606R06517, encoded by (LAC1 [CAALFM_C305730CA] and LIP1 [CAALFM_C109580CA]) or (LAG1 [CAALFM_CR01060WA] and LIP1 [CAALFM_C109580CA]).
- acyl-CoA + sphinganine <-> CoA + Dihydroceramide in the cytosol. r366iLC915R06517, encoded by (LAC1 [CAALFM_C305730CA] and LIP1 [CAALFM_C109580CA]) or (LAG1 [CAALFM_CR01060WA] and LIP1 [CAALFM_C109580CA]).
- NADPH + oxygen + Dihydroceramide -> H2O + NADP(+) + Ceramide II in the cytosol. r1576AORYZAER06526, encoded by SUR2 [CAALFM_C202860WA] or DES1 [CAALFM_C505480WA].
- phytosphingosine + C26-CoA <-> CoA + Ceramide II in the cytosol. Acyl-CoA: phytosphingosine N-acyltransferase, encoded by (LAC1 [CAALFM_C305730CA] and LIP1 [CAALFM_C109580CA]) or (LAG1 [CAALFM_CR01060WA] and LIP1 [CAALFM_C109580CA]).
- H2O + palmitoyl-CoA -> CoA + palmitate in the cytosol. r0847YCM606R01274, encoded by CAALFM_CR04490CA.
- ATP + CoA + palmitate -> diphosphate + AMP + palmitoyl-CoA in the cytosol. r0402YCM606R01280, encoded by FAA2-1 [CAALFM_C206070WA] or FAA21 [CAALFM_C302810CA] or FAA2 [CAALFM_C305980CA] or FAA2-3 [CAALFM_C704180WA] or FAA4 [CAALFM_CR10160WA].
- H2O + 1-palmitoyl-2-linoleoyl-phosphatidylcholine <-> palmitate + 2-18:2(9Z,12Z)-lysophosphatidylcholine in the cytosol. 1-16:0-2-18:2-phosphatidylcholine sn-1 acylhydrolase, no gene assigned.
- FADH2 + trans-hexadec-2-enoyl-CoA -> FAD + palmitoyl-CoA in the cytosol. Palmitoyl-CoA:oxygen 2-oxidoreductase, encoded by PXP2 [CAALFM_C301930WA] or POX1-3 [CAALFM_C301960CA] or POX1 [CAALFM_C603560WA] or CAALFM_CR08920WA.
- H2O + trans-hexadec-2-enoyl-CoA -> (3S)-Hydroxypalmitoleoyl-CoA in the cytosol. ry126YCM606, encoded by CAALFM_C703050WA or CAALFM_C703040WA or CAALFM_CR05140WA.
- ATP + NADH + L-2-aminoadipate -> NAD(+) + diphosphate + AMP + L-2-aminoadipate 6-semialdehyde in the cytosol. r628ANIDULANS, encoded by CAALFM_C100410CA or ALD5 [CAALFM_C202970CA] or CAALFM_C702010CA.
- ATP + NADPH + L-2-aminoadipate -> NADP(+) + diphosphate + AMP + L-2-aminoadipate 6-semialdehyde in the cytosol. r627ANIDULANS, encoded by CAALFM_C100410CA or ALD5 [CAALFM_C202970CA] or CAALFM_C702010CA.
- NADPH + L-2-aminoadipate -> H2O + NADP(+) + L-2-aminoadipate 6-semialdehyde in the cytosol. r0678YCM606R03103, encoded by CAALFM_C100410CA or ALD5 [CAALFM_C202970CA] or CAALFM_C702010CA.
- ATP + L-cysteine + L-valine + L-2-aminoadipate <-> H2O + diphosphate + AMP + N-[L-5-amino-5-carboxypentanoyl]-L-cysteinyl-D-valine in the cytosol. r1805AORYZAER04870, no gene assigned.
- oxygen + N-[L-5-amino-5-carboxypentanoyl]-L-cysteinyl-D-valine -> 2 H2O + isopenicillin N in the cytosol. r1806AORYZAER04872, no gene assigned.
- isopenicillin N <-> penicillin N in the cytosol. r1808AORYZAER04147, no gene assigned.
- H2O + isopenicillin N -> L-2-aminoadipate + 6-aminopenicillanate in the cytosol. r0803iAL1006, no gene assigned.
- oxaloacetate -> CO2 + pyruvate in the cytosol. r93ANIDULANSR00217, encoded by MAE1 [CAALFM_C601670WA].
- H2O + oxaloacetate -> acetate + oxalate in the cytosol. R56ANIGER, no gene assigned.
- ATP + oxaloacetate -> ADP + CO2 + phosphoenolpyruvate in the cytosol. r0884YCM606R00341, encoded by PCK1 [CAALFM_CR00200WA].
- H2O + phosphoenolpyruvate -> phosphate + pyruvate in the cytosol. Phosphoenolpyruvate phosphohydrolase, no gene assigned.
- ATP + L-aspartate + 1-(5-Phospho-D-ribosyl)-5-amino-4-imidazolecarboxylate -> ADP + phosphate + 1-(5'-Phosphoribosyl)-5-amino-4-(N-succinocarboxamide)-imidazole in the cytosol. r0908YCM606R04591, encoded by ADE1 [CAALFM_CR00510CA].
- 1-(5'-Phosphoribosyl)-5-amino-4-(N-succinocarboxamide)-imidazole -> fumarate + 5-amino-1-(5-phospho-D-ribosyl)imidazole-4-carboxamide in the cytosol. r0151YCM606R04559, encoded by ADE13 [CAALFM_CR06150CA].
- fumarate + (S)-dihydroorotate -> succinate + orotate in the cytosol. r0453YCM606R01867, no gene assigned.
- NADH + fumarate -> NAD(+) + succinate in the cytosol. succinate:NAD+ oxidoreductase, no gene assigned.
- ATP + L-aspartate -> ADP + 4-phospho-L-aspartate in the cytosol. r0215YCM606R00480, encoded by HOM3 [CAALFM_C405540WA].
- NADPH + 4-phospho-L-aspartate -> NADP(+) + phosphate + L-Aspartate 4-semialdehyde in the cytosol. R374ANIGER, encoded by HOM2 [CAALFM_C202370CA].
- NADPH + L-Aspartate 4-semialdehyde -> NADP(+) + L-homoserine in the cytosol. r570ANIDULANS, encoded by HOM6 [CAALFM_C102620CA].
- ATP + L-homoserine -> ADP + O-phospho-L-homoserine in the cytosol. r0548YCM606R01771, encoded by THR1 [CAALFM_C500650CA].
- H2O + O-phospho-L-homoserine -> phosphate + L-threonine in the cytosol. r1041YCM606R01466, encoded by THR4 [CAALFM_C502270WA].
- L-threonine -> 2-oxobutanoate + NH3 in the cytosol. r0692YCM606R00996, encoded by ILV1 [CAALFM_C206190WA].
- NADH + L-Aspartate 4-semialdehyde -> NAD(+) + L-homoserine in the cytosol. R375ANIGER, encoded by HOM6 [CAALFM_C102620CA].
- NADPH + 4-phospho-L-aspartate -> NADP(+) + phosphate + L-aspartate-semialdehyde in the cytosol. r0219YCM606R02291, encoded by HOM2 [CAALFM_C202370CA].
- NADH + L-aspartate-semialdehyde -> NAD(+) + L-homoserine in the cytosol. L-Homoserine:NAD+ oxidoreductase, encoded by HOM6 [CAALFM_C102620CA].
- L-aspartate-semialdehyde + 1-deoxy-D-threo-hexo-2,5-diulose 6-phosphate <-> hydroxypyruvaldehyde phosphate + 2-amino-3,7-dideoxy-D-threo-hept-6-ulosonate in the cytosol. L-aspartate 4-semialdehyde:1-deoxy-D-threo-hexo-2,5-diulose 6-phosphate methylglyoxaltransferase, no gene assigned.
- NADPH + L-aspartate-semialdehyde -> NADP(+) + L-homoserine in the cytosol. r0547YCM606R01775, encoded by HOM6 [CAALFM_C102620CA].
- chorismate <-> isochorismate in the cytosol. Chorismate hydroxymutase, no gene assigned.
- L-glutamine + chorismate -> pyruvate + L-glutamate + anthranilate in the cytosol. r0203YCM606R00986, encoded by TRP3 [CAALFM_C112210WA] and TRP2 [CAALFM_CR01590CA].
- NADPH + 3-phospho-D-glyceroyl phosphate -> NADP(+) + phosphate + D-glyceraldehyde 3-phosphate in the cytosol. D-Glyceraldehyde-3-phosphate:NADP+ oxidoreductase(phosphorylating), no gene assigned.
- Glycerone phosphate <-> D-glyceraldehyde 3-phosphate in the cytosol. R15ANIGERR01015, encoded by TPI1 [CAALFM_C307440WA].
- ATP + D-glyceraldehyde <-> ADP + D-glyceraldehyde 3-phosphate in the cytosol. ATP:D-glyceraldehyde 3-phosphotransferase, encoded by DAK2 [CAALFM_C109190CA].
- alpha-pinene oxide <-> (Z)-2-methyl-5-isopropylhexa-2,5-dienal in the cytosol. alpha-Pinene-oxide lyase (decyclizing), no gene assigned.
- NADH + oxygen + Octadecanoyl-[acyl-carrier protein] -> 2 H2O + NAD(+) + Octadecenoyl-[acp] in the cytosol. r1244AORYZAE, encoded by OLE2 [CAALFM_C207090CA] or OLE1 [CAALFM_C108360CA].
- H2O + Octadecenoyl-[acp] -> Acyl-carrier protein + (9Z)-Octadecenoic acid in the cytosol. r1277AORYZAER02814, encoded by FAS1 [CAALFM_C500190CA].
- H2O + oleoyl-CoA -> (3S)-Hydroxy-cis-octadec-9-enoyl-CoA in the cytosol. ry125YCM606, no gene assigned.
- oleoyl-CoA + 1-Acyl-sn-glycero-3-phosphoethanolamine <-> CoA + Phosphatidylethanolamine in the cytosol. r3686YCM606, no gene assigned.
- H2O + Phosphatidylethanolamine <-> ethanolamine + phosphatidate in the cytosol. r748iLC915R02051, encoded by PLD1 [CAALFM_C111590WA].
- H2O + oxygen + ethanolamine -> H2O2 + glycolaldehyde + NH3 in the cytosol. r0309iAL1006R01469, no gene assigned.
- 7,8-dihydromonapterin <-> glycolaldehyde + 2-amino-6-(hydroxymethyl)-7,8-dihydropteridin-4-ol in the cytosol. RXN10857MetaCyc, encoded by FOL1 [CAALFM_C500770CA].
- ATP + 2-amino-6-(hydroxymethyl)-7,8-dihydropteridin-4-ol -> AMP + (2-amino-4-hydroxy-7,8-dihydropteridin-6-yl)methyl trihydrogen diphosphate in the cytosol. r0017YCM606R03503, encoded by FOL1 [CAALFM_C500770CA].
- ATP + phosphatidate <-> ADP + 1,2-diacylglycerol 3-diphosphate in the cytosol. ry1194YCM606, no gene assigned.
- H2O + 1,2-diacylglycerol 3-diphosphate -> phosphate + phosphatidate in the cytosol. ry1086YCM606, encoded by DPP1 [CAALFM_C111470CA] or DPP2 [CAALFM_C111640CA] or SMP2 [CAALFM_C201550WA] or DPP3 [CAALFM_C702500CA].
- CoA + phosphatidate -> acyl-CoA + 1-acyl-sn-glycerol 3-phosphate in the cytosol. 1-acylglycerol-3-phosphate O-acyltransferase, encoded by SLC1 [CAALFM_C302600CA].
- acyl-CoA + sphingosine <-> CoA + N-Acylsphingosine in the cytosol. acyl-CoA:sphingosine N-acyltransferase, encoded by (LAC1 [CAALFM_C305730CA] and LIP1 [CAALFM_C109580CA]) or (LAG1 [CAALFM_CR01060WA] and LIP1 [CAALFM_C109580CA]).
- UDP-glucose + N-Acylsphingosine <-> UDP + Glucosylceramide in the cytosol. r464iLC915R01497, encoded by HSX11 [CAALFM_C402010CA].
- H2O + beta-D-Galactosyl-(1->4)-beta-D-glucosyl-(1<->1)-ceramide <-> D-galactose + Glucosylceramide in the cytosol. beta-D-Galactosyl-1,4-beta-D-glucosylceramide galactohydrolase, no gene assigned.
- ATP + D-galactose -> ADP + alpha-D-galactose 1-phosphate in the cytosol. r0458YCM606R01092, encoded by GAL1 [CAALFM_C102130CA].
- UDP-glucose + alpha-D-galactose 1-phosphate <-> UDP-D-galactose + alpha-D-glucose 1-phosphate in the cytosol. r1071YCM606R00955, encoded by GAL7 [CAALFM_C102180WA].
- UDP-D-galactose + myo-inositol <-> UDP + alpha-D-galactosyl-(1->3)-1D-myo-inositol in the cytosol. UDP-alpha-D-galactose:myo-inositol 3-alpha-D-galactosyltransferase;; UDP-galactose:myo-inositol 1-alpha-D-galactosyltransferase, no gene assigned.
- UDP-glucose <-> UDP-D-galactose in the cytosol. r1070YCM606R00291, encoded by GAL10 [CAALFM_C102150WA].
- UDP-D-galactose + glucosyl-(heptosyl)3-Kdo2-lipid A-bisphosphate <-> UDP + galactosyl-glucosyl-(heptosyl)3-Kdo2-lipid A-bisphosphate in the cytosol. lipopolysaccharide 1,6-galactosyltransferase, no gene assigned.
- UDP-D-galactose + N-Acylsphingosine <-> UDP + Galactosylceramide in the cytosol. UDP-alpha-D-galactose:N-acylsphingosine D-galactosyltransferase, no gene assigned.
- UDP-D-galactose + beta-D-Galactosyl-(1->4)-beta-D-glucosyl-(1<->1)-ceramide -> UDP + alpha-D-Galactosyl-(1->4)-beta-D-galactosyl-(1->4)-beta-D-glucosyl-(1<->1)-ceramide in the cytosol. UDP-alpha-D-galactose:beta-D-galactosyl-(1->4)-D-glucosyl-(1<->1)-ceramide 4II-alpha-D-galactosyltransferase, no gene assigned.
- N-acetyl-alpha-D-galactosamine + alpha-D-Galactosyl-(1->4)-beta-D-galactosyl-(1->4)-beta-D-glucosyl-(1<->1)-ceramide <-> H2O + Globoside in the cytosol. Trihexosylceramide N-acetylhexosaminohydrolase, encoded by HEX1 [CAALFM_C503610WA].
- UTP + alpha-D-glucose 1-phosphate <-> diphosphate + UDP-glucose in the cytosol. r1084YCM606R00289, encoded by UGP1 [CAALFM_CR04660CA].
- UDP-glucose + solasodine <-> UDP + solasodine 3-O-beta-D-glucopyranoside in the cytosol. soladodine glucosyltransferase, encoded by UGT51C1 [CAALFM_CR02160WA].
- 2 UDP-glucose + delphinidin 3-O-(6''-O-malonyl)-beta-glucoside <-> 2 UDP + ternatin C5 in the cytosol. UDP-glucose:delphinidin 3-O-(6''-O-malonyl)-beta-D-glucoside 3',5'-O-glucosyltransferase, no gene assigned.
- UDP-glucose + 2-coumarate -> UDP + trans-beta-D-glucosyl-2-hydroxycinnamate in the cytosol. UDPglucose:trans-2-hydroxycinnamate O-beta-D-glucosyltransferase, no gene assigned.
- trans-beta-D-glucosyl-2-hydroxycinnamate <-> cis-coumarinic acid-beta-D-glucoside in the cytosol. 2-coumarate beta-D-glucoside isomerase, no gene assigned.
- H2O + cis-coumarinic acid-beta-D-glucoside -> D-glucose + coumarinate in the cytosol. beta-D-Glucosyl-2-coumarinate glucohydrolase, encoded by CAALFM_C301820WA or BGL22 [CAALFM_CR09420CA].
- D-glucose + (R)-Prunasin <-> H2O + (R)-amygdalin in the cytosol. amygdalin beta-glucosidase, encoded by CAALFM_C301820WA or BGL22 [CAALFM_CR09420CA].
- ATP + D-glucose -> ADP + D-glucose 6-phosphate in the cytosol. r0534YCM606R00299, encoded by HXK2 [CAALFM_CR04510WA].
- D-glucose 6-phosphate -> 1D-myo-inositol 1-phosphate in the cytosol. r0758YCM606, encoded by INO1 [CAALFM_CR10100CA].
- H2O + 1D-myo-inositol 1,2-cyclic phosphate <-> 1D-myo-inositol 1-phosphate in the cytosol. 1D-myo-Inositol-1,2-cyclic-phosphate 2-inositolphosphohydrolase, no gene assigned.
- UDP-glucose + D-glucose 6-phosphate -> UDP + alpha,alpha-trehalose 6-phosphate in the cytosol. r0195YCM606R00836, encoded by TPS1 [CAALFM_CR05720WA].
- D-glucose 6-phosphate -> 1D-myo-inositol 3-phosphate in the cytosol. 1D-myo-inositol-3-phosphate lyase (isomerizing), encoded by INO1 [CAALFM_CR10100CA].
- UDP-N-acetyl-D-glucosamine + 1D-myo-inositol 3-phosphate <-> UDP + 1-O-(2-Acetamido-2-deoxy-alpha-D-glucopyranosyl)-1D-myo-inositol 3-phosphate in the cytosol. UDP-N-acetyl-D-glucosamine:1D-myo-inositol 3-phosphate alpha-D-glycosyltransferase, no gene assigned.
- UDP-N-acetyl-D-glucosamine + 1D-myo-inositol 3-phosphate <-> UDP + 1-O-(2-acetamido-2-deoxy-alpha-D-glucopyranosyl)-D-myo-inositol-3-phosphate in the cytosol. D-inositol-3-phosphate glycosyltransferase, no gene assigned.
- H2O + 1-O-(2-acetamido-2-deoxy-alpha-D-glucopyranosyl)-D-myo-inositol-3-phosphate <-> phosphate + 1-(2-acetamido-2-deoxy-alpha-D-glucopyranosyl)-1D-myo-inositol in the cytosol. RXN11015MetaCyc, no gene assigned.
- H2O + D-glucose 6-phosphate <-> phosphate + D-glucose in the cytosol. D-Glucose-6-phosphate phosphohydrolase, no gene assigned.
- H2O + Cyanoglucoside <-> D-glucose + Cyanohydrin in the cytosol. Cyanoglycoside glucohydrolase, encoded by CAALFM_C301820WA or BGL22 [CAALFM_CR09420CA].
- D-glucose + phosphoramidate <-> alpha-D-glucose 1-phosphate + NH3 in the cytosol. phosphoramidate:hexose 1-phosphotransferase, no gene assigned.
- alpha-D-glucose 6-phosphate <-> alpha-D-glucose 1-phosphate in the cytosol. R183ANIGERR00959, encoded by CAALFM_C307490WA or PGM2 [CAALFM_CR02820WA].
- phosphate + alpha,alpha-Trehalose <-> alpha-D-glucose 1-phosphate + alpha-D-glucose in the cytosol. alpha,alpha-trehalose:phosphate alpha-D-glucosyltransferase, no gene assigned.
- D-glucose 6-phosphate <-> alpha-D-glucose 1-phosphate in the cytosol. r0888YCM606R08639, encoded by CAALFM_C307490WA or PGM2 [CAALFM_CR02820WA].
- ATP + alpha-D-glucose 1-phosphate <-> diphosphate + ADP-alpha-D-glucose in the cytosol. ATP:alpha-D-glucose-1-phosphate adenyltransferase, no gene assigned.
- sn-glycerol 3-phosphate + ADP-alpha-D-glucose -> ADP + 2-(beta-D-glucosyl)-sn-glycerol-3-phosphate in the cytosol. ADP-glucose:sn-glycerol-3-phosphate 2-b-D-glucosyltransferase, no gene assigned.
- H2O + alpha-maltose <-> 2 alpha-D-glucose in the cytosol. beta-amylase, no gene assigned.
- alpha-D-glucose + Amylose -> 2 B00001 + maltose in the cytosol. r462iLC915R05196, no gene assigned.
- 2 B00001 + UDP-glucose <-> UDP + 1,3-alpha-D-Glucan in the cytosol. UDPglucose:alpha-D-(1,3)-glucan 3-alpha-D-glucosyltransferase, no gene assigned.
- maltose + maltotriose -> beta-D-glucose + maltotetraose in the cytosol. r387AORYZAE, no gene assigned.
- beta-maltose + maltotriose <-> beta-D-glucose + maltotetraose in the cytosol. AMYLOMALTRXNMetaCyc, no gene assigned.
- ATP + beta-D-glucose -> ADP + beta-D-glucose 6-phosphate in the cytosol. R8ANIGERR01600, encoded by HXK2 [CAALFM_CR04510WA].
- H2O + sucrose-6-phosphate <-> beta-D-glucose 6-phosphate + beta-D-Fructose in the cytosol. N34624614626RXNMetaCyc, encoded by MP65 [CAALFM_C210030CA] or MNS1 [CAALFM_C103730CA] or CAALFM_C203910CA or SUN41 [CAALFM_C600820WA] or SIM1 [CAALFM_C113940WA].
- H2O + beta-D-glucose 6-phosphate -> phosphate + beta-D-glucose in the cytosol. r13ANIDULANS, no gene assigned.
- H2O + 4-methylumbelliferyl glucoside <-> beta-D-glucose + 4-methylumbelliferone in the cytosol. 4-methyleumbelliferone glucoside glucosidase, encoded by CAALFM_C301820WA or BGL22 [CAALFM_CR09420CA].
- H2O + alpha,alpha-Trehalose <-> beta-D-glucose + alpha-D-glucose in the cytosol. TREHALARXNMetaCyc, encoded by NTH1 [CAALFM_CR00560WA] or ATC1 [CAALFM_C106940CA].
- H2O + D-Glucoside <-> alpha-D-glucose + ROH in the cytosol. D-Glucoside glucohydrolase, encoded by CAALFM_C301820WA or BGL22 [CAALFM_CR09420CA].
- 2 H2O + 1,3-beta-D-Glucan <-> 3 alpha-D-glucose in the cytosol. r420ANIDULANSR03115, encoded by XOG1 [CAALFM_C102990CA] or BGL2 [CAALFM_C402250CA] or EXG2 [CAALFM_C102630CA].
- H2O + maltotriose <-> alpha-D-glucose + beta-maltose in the cytosol. RXN05183MetaCyc, encoded by GCA1 [CAALFM_C110290WA] or GCA2 [CAALFM_C110550CA].
- H2O + isomaltose <-> D-glucose + alpha-D-glucose in the cytosol. N34624614610RXNMetaCyc, encoded by CAALFM_C504940WA or MAL2 [CAALFM_CR10790WA].
- ATP + alpha-D-glucose -> ADP + alpha-D-glucose 6-phosphate in the cytosol. R7ANIGERR01786, encoded by HXK2 [CAALFM_CR04510WA].
- alpha-D-glucose 6-phosphate -> 1D-myo-inositol 3-phosphate in the cytosol. R926ANIGER, no gene assigned.
- UDP-glucose + alpha-D-glucose 6-phosphate -> UDP + alpha,alpha-trehalose 6-phosphate in the cytosol. R209ANIGERR02737, encoded by TPS1 [CAALFM_CR05720WA].
- alpha-D-glucose 6-phosphate -> beta-D-fructofuranose 6-phosphate in the cytosol. R9ANIGERR02740, encoded by PGI1 [CAALFM_CR06340CA].
- H2O + alpha-D-glucose 6-phosphate -> phosphate + alpha-D-glucose in the cytosol. r12ANIDULANSR01788, no gene assigned.
- trypanothione + ROOH <-> H2O + ROH + trypanothione disulfide in the cytosol. r96iLC915R08362, encoded by AHP1 [CAALFM_C402410CA] or TRP99 [CAALFM_C105410CA] or AHP2 [CAALFM_C702390WA] or GPX3 [CAALFM_C107350CA] or TSA1B [CAALFM_C306330WA] or TSA1 [CAALFM_C306180CA].
- H2O + beta-D-Mannoside <-> D-Mannose + ROH in the cytosol. beta-D-mannoside mannohydrolase, encoded by CAALFM_CR02800CA.
- 1,4-beta-D-Mannooligosaccharide <-> D-Mannose in the cytosol. 1,4-beta-D-Mannooligosaccharide mannohydrolase, encoded by CAALFM_CR02800CA.
- H2O + Dolichyl phosphate D-mannose <-> Dolichyl phosphate + D-Mannose in the cytosol. Dolichyl-beta-D-mannosyl-phosphate dolichylphosphohydrolase, no gene assigned.
- Protein serine + Dolichyl phosphate D-mannose <-> Dolichyl phosphate + O-D-Mannosylprotein in the cytosol. Dolichyl-phosphate-D-mannose:protein O-D-mannosyltransferase, encoded by (PMT1 [CAALFM_C702890CA] and PMT2 [CAALFM_C306890WA]) or PMT6 [CAALFM_C404780WA] or PMT4 [CAALFM_C206100WA] or PMT5 [CAALFM_CR09770CA].
- GDP-mannose + Dolichyl phosphate -> GDP + Dolichyl phosphate D-mannose in the cytosol. r0361YCM606R01009, encoded by DPM1 [CAALFM_C108010WA].
- NADH + D-Mannose -> NAD(+) + D-mannitol in the cytosol. mannitol:NAD+ 1-oxidoreductase, no gene assigned.
- ATP + D-Mannose -> ADP + D-mannose 6-phosphate in the cytosol. r0535YCM606R01326, encoded by HXK2 [CAALFM_CR04510WA].
- D-mannose 1-phosphate <-> D-mannose 6-phosphate in the cytosol. r0902YCM606R01818, encoded by PMM1 [CAALFM_C102480WA].
- ITP + D-Mannose -> IDP + D-mannose 6-phosphate in the cytosol. ITP:D-mannose 6-phosphotransferase, encoded by HXK2 [CAALFM_CR04510WA].
- dATP + D-Mannose -> dADP + D-mannose 6-phosphate in the cytosol. dATP:D-mannose 6-phosphotransferase, encoded by HXK2 [CAALFM_CR04510WA].
- NADPH + trypanothione disulfide -> NADP(+) + trypanothione in the cytosol. r273iLC915R03821, no gene assigned.
- H2O + trypanothione <-> glutathione + glutathionylspermidine in the cytosol. glutathione:glutathionylspermidine amidase, encoded by SIR2 [CAALFM_C201330CA] or HST1 [CAALFM_C109050WA] or HST3 [CAALFM_C501340WA] or HST2 [CAALFM_CR01800CA] or CAALFM_C102740CA.
- glutathione + 2,3-Epoxyaflatoxin B1 <-> 8,9-Dihydro-8-(S-glutathionyl)-9-hydroxyaflatoxin B1 in the cytosol. glutathione-S-transferase, encoded by URE2 [CAALFM_C204710CA] or GTT13 [CAALFM_C303580CA] or GTT12 [CAALFM_C303600CA] or GTT11 [CAALFM_C303720WA] or GTT1 [CAALFM_C305630WA] or GST2 [CAALFM_C402990CA] or GST1 [CAALFM_C406900WA] or GST3 [CAALFM_CR06460WA].
- glutathione + RX <-> HX + R-S-Glutathione in the cytosol. RX:glutathione R-transferase, encoded by URE2 [CAALFM_C204710CA] or GTT13 [CAALFM_C303580CA] or GTT12 [CAALFM_C303600CA] or GTT11 [CAALFM_C303720WA] or GTT1 [CAALFM_C305630WA] or GST2 [CAALFM_C402990CA] or GST1 [CAALFM_C406900WA] or GST3 [CAALFM_CR06460WA].
- H2O + (S)-2-Haloacid <-> HX + (R)-2-Hydroxyacid in the cytosol. (S)-2-haloacid halidohydrolase, no gene assigned.
- H2O + (S)-2-Haloacid <-> HX + (2S)-2-hydroxycarboxylate in the cytosol. (S)-2-haloacid dehalogenase (configuration-retaining), no gene assigned.
- oxygen + (2S)-2-hydroxycarboxylate <-> H2O2 + 2-Oxo acid in the cytosol. (S)-2-Hydroxy-acid:oxygen 2-oxidoreductase, no gene assigned.
- 2-Oxo acid + 5-Hydroxykynurenine <-> Amino acid + 4-(2-Amino-5-hydroxyphenyl)-2,4-dioxobutanoate in the cytosol. 5-Hydroxykynurenine:2-oxoglutarate aminotransferase, no gene assigned.
- 4-(2-Amino-5-hydroxyphenyl)-2,4-dioxobutanoate <-> H2O + 4,6-Dihydroxyquinaldic acid in the cytosol. rxn03363, no gene assigned.
- 2 glutathione + (6E,8Z,11Z,14Z)-(5s)-5-hydroperoxycosa-6,8,11,14-tetraenoate <-> H2O + glutathione disulfide + 5-HETE in the cytosol. Glutathione: 5-HPETE oxidoreductase, no gene assigned.
- NADPH + glutathione disulfide -> NADP(+) + 2 glutathione in the cytosol. r0481YCM606R00115, encoded by GLR1 [CAALFM_C501520CA].
- glutathione + Benzo[a]pyrene-7,8-dihydrodiol <-> H2O + 7,8-Dihydro-7-hydroxy-8-S-glutathionyl-benzo[a]pyrene in the cytosol. 7,8-dihydro-7-hydroxy-8-S-glutathionyl-benzo[a]pyrene hydrolase, encoded by URE2 [CAALFM_C204710CA] or GTT13 [CAALFM_C303580CA] or GTT12 [CAALFM_C303600CA] or GTT11 [CAALFM_C303720WA] or GTT1 [CAALFM_C305630WA] or GST2 [CAALFM_C402990CA] or GST1 [CAALFM_C406900WA] or GST3 [CAALFM_CR06460WA].
- glutathione + TCE <-> HCl + DCVG in the cytosol. trichloroethene:glutathione S-(1,2-dichlorovinyl)transferase, encoded by URE2 [CAALFM_C204710CA] or GTT13 [CAALFM_C303580CA] or GTT12 [CAALFM_C303600CA] or GTT11 [CAALFM_C303720WA] or GTT1 [CAALFM_C305630WA] or GST2 [CAALFM_C402990CA] or GST1 [CAALFM_C406900WA] or GST3 [CAALFM_CR06460WA].
- H2O + cis-1,3-Dichloropropene <-> HCl + cis-3-Chloro-2-propene-1-ol in the cytosol. cis-1,3-Dichloropropene chlorohydrolase, no gene assigned.
- H2O + beta-1,2,3,4,5,6-Hexachlorocyclohexane <-> HCl + beta-2,3,4,5,6-Pentachlorocyclohexanol in the cytosol. beta-hexachlorocyclohexane halidohydrolase, no gene assigned.
- H2O + 1,2-dichloroethane <-> HCl + 2-chloroethanol in the cytosol. 1,2-Dichloroethane halidohydrolase, no gene assigned.
- (+)-4-chloromuconolactone <-> HCl + cis-dienelactone in the cytosol. rxn06711, no gene assigned.
- H2O + beta-2,3,4,5,6-Pentachlorocyclohexanol <-> HCl + beta-2,3,5,6-Tetrachloro-1,4-cyclohexanediol in the cytosol. beta-2,3,4,5,6-Pentachlorocyclohexanol halidohydrolase, no gene assigned.
- H2O + cis-dienelactone -> 2-maleylacetate in the cytosol. 4-Carboxymethylenebut-2-en-4-olide lactonohydrolase, no gene assigned.
- oxygen + benzene-1,2,4-triol <-> 2-maleylacetate in the cytosol. R267ANIGERR03891, no gene assigned.
- H2O + 4-Fluoromuconolactone <-> 2-maleylacetate + Fluoride in the cytosol. 4-fluoromuconolactone lactonohydrolase, no gene assigned.
- H2O + 5-Fluoromuconolactone <-> 2-maleylacetate + Fluoride in the cytosol. 5-fluoromuconolactone lactonohydrolase, no gene assigned.
- H2O + 4-Fluorobenzoyl-CoA <-> 4-hydroxybenzoyl-CoA + Fluoride in the cytosol. 4-fluorobenzoyl CoA fluorohydrolase, no gene assigned.
- H2O + 1,2-dichloroethane <-> chloride + 2-chloroethanol in the cytosol. DHLAXANAURXNMetaCyc, no gene assigned.
- (+)-4-chloromuconolactone <-> CO2 + chloride + protoanemonin in the cytosol. (+)-4-chloromuconate cycloisomerase, no gene assigned.
- H2O + 2,4,5-trichloro-2,5-cyclohexadiene-1-diol <-> chloride + 2,5-dichloro-2,5-cyclohexadiene-1,4-diol in the cytosol. LINB2RXNMetaCyc, no gene assigned.
- H2O + atrazine <-> chloride + hydroxyatrazine in the cytosol. N3468461468RXNMetaCyc, no gene assigned.
- H2O + hydroxyatrazine -> ethylamine + N-isopropylammelide in the cytosol. 4-(Ethylamino)-2-hydroxy-6-(isopropylamino)-1,3,5-triazine ethylaminohydrolase, no gene assigned.
- H2O + protoanemonin -> cis-Acetylacrylate in the cytosol. Protoanemonin lactonohydrolase, no gene assigned.
- 2 glutathione + (5Z,8Z,11Z,13E)-(15S)-15-hydroperoxyicosa-5,8,11,13-tetraenoate <-> H2O + glutathione disulfide + (15S)-15-hydroxy-5,8,11-cis-13-trans-icosatetraenoate in the cytosol. Glutathione: 15-HPETE oxidoreductase, no gene assigned.
- glutathione + GSSeSG <-> glutathione disulfide + Glutathioselenol in the cytosol. R09368, no gene assigned.
- 2 glutathione + methylarsonate <-> H2O + glutathione disulfide + methylarsonite in the cytosol. gluthathione:methylarsonate oxidoreductase, no gene assigned.
- H2O2 + 2 glutathione -> 2 H2O + glutathione disulfide in the cytosol. r0483YCM606R00274, no gene assigned.
- 2 glutathione + RX -> glutathione disulfide + 2 HX in the cytosol. r1008AORYZAE, encoded by URE2 [CAALFM_C204710CA] or GTT13 [CAALFM_C303580CA] or GTT12 [CAALFM_C303600CA] or GTT11 [CAALFM_C303720WA] or GTT1 [CAALFM_C305630WA] or GST2 [CAALFM_C402990CA] or GST1 [CAALFM_C406900WA] or GST3 [CAALFM_CR06460WA].